WDR55: innate immunity interactions
Curated in InnateDB. Organism: Homo sapiens.

- Phosphorylation of WDR55 by SRPK1 (phosphorylation reaction; SRPK1 as enzyme, WDR55 as enzyme target). protein kinase assay, PMID 23602568